Curated chemical-gene interactions, Comparative Toxicogenomics Database
Organism: Sus scrofa

The compound results in decreased activity of protein:
- PNLIP (PMID 16449251)

Compound: Organophosphorus Compounds (MeSH D009943)
